BDNF-activated transduction pathways induce dendritic sprouting
The Role of BDNF as a Mediator of Neuroplasticity in Bipolar Disorder. Iria Grande, et al. Psychiatry Investig. 2010 Dec;7(4):243-250. PMC3022310, F2

BDNF-activated transduction pathways induce dendritic sprouting. a: BDNF binds to tyrosine kinase receptor type-B and induces the dimerization of the receptor. b: Binding of BDNF induces TrkB autophosphorylation at specific tyrosine residues of the receptor and thus creates binding sites for specific proteins. c: Three main intracellular signalling cascades are activated by TrkB: Ras-mitogen-activated protein kinase (MAPK) pathway, the phosphatidylinositol 3-kinase (PI3K)-Akt pathway and the PLCg-Ca2+pathway. d: Activation of PLC-g leads to the release of calcium from the endoplasmic reticulum and to activation of a calcium-calmodulin-dependent kinase II (CAMKII), ending in phosphorylation of CREB and activation of transcription. Activation of the MAPK pathway can also regulate transcription through phosphorylation of CREB. e: Signaling pathways mediate BDNF-promoted modifications of dendritic morphology. Simultaneous triggering of the PI3K and MAPK pathways concurrently alters both actin and microtubule dynamics and changes downstream dendrite branching.

Text mining of the figure suggests these Homo sapiens genes: PLCB3, NRAS, KRAS, PLCB2, MAP2K1, MAP2K2, PLCE1, HRAS, PLCZ1, PLCD1, PLCB4, PLCD4, PLCG2, PLCB1, PLCD3, PLCG1
